MNXR167663: reaction in the MetaNetX namespace

Reaction: (2E,12Z,15Z,18Z,21Z,24Z,27Z)-triacontaheptaenoyl-CoA (MNXM145967) + H2O (WATER) = (3R)-hydroxy-(12Z,15Z,18Z,21Z,24Z,27Z)-triacontahexaenoyl-CoA (MNXM145992)
Mass and charge balanced.

The same reaction in each source database:
- Rhea 39603: (3R)-hydroxy-(12Z,15Z,18Z,21Z,24Z,27Z)-triacontahexaenoyl-CoA = (2E,12Z,15Z,18Z,21Z,24Z,27Z)-triacontaheptaenoyl-CoA + H2O
